Relations of Homo sapiens ZNF461 in Comparative Toxicogenomics Database, through Pathway Commons
This database curates links between chemicals and genes. Its gene-to-gene pairs are inferred by rule, often only because both genes are linked to the same chemical, so the cited papers may not show a direct effect.

ZNF461 controls expression of CYP19A1 [PMID 19822197].
ZNF461 is affected by 3,3',5-triiodo-L-thyronine [PMID 23397585]; N(alpha)-methyl-L-tryptophan [PMID 31054353]; Resveratrol [PMID 23557933]; acrylamide [PMID 32763439]; benzo[a]pyrene [PMID 27901495]; cisplatin [PMID 27392435]; copper(II) oxide [PMID 22077320]; copper(II) sulfate [PMID 19549813]; cylindrospermopsin [PMID 24921660]; mono(2-ethylhexyl) phthalate [PMID 19822197]; sodium arsenite [PMID 34032870]; urethane [PMID 28818685].